Ligand: Gpnmb
Organism: Mus musculus
Protein name: Transmembrane glycoprotein NMB

Receptors in cell-cell communication lists:
Egfr (Epidermal growth factor receptor): listed by ConnectomeDB2025, NicheNet v1; inferred from the human pair; predicted; PMID 33706413
Cd44 (CD44 antigen): listed by ConnectomeDB2025; PMID 29519253
Gpr39 (G protein-coupled receptor 39): listed by ConnectomeDB2025; PMID 39455836